Organism: Bacillus subtilis 168
Source: SubtiWiki

Genes in order:
1. galK (BSU_38200): galactokinase
2. galT (BSU_38190): galactose-1-phosphate uridylyltransferase

Repressed by: ccpA

Operon: galK to galT operon
